Pathway figure: Diagram depicting DA metabolic pathways
Paper: Methylmercury Impairs Canonical Dopamine Metabolism in Rat Undifferentiated Pheochromocytoma (PC12) Cells by Indirect Inhibition of Aldehyde Dehydrogenase. Chelsea T. Tiernan, et al. Toxicol Sci. 2015 Apr;144(2):347-356. PMC4372664, F1

Caption: Diagram depicting DA metabolic pathways. First dopamine (DA) is deaminated to 3,4-dihydroxyphenylaldehyde (DOPAL) by monoamine oxidase (MAO). The majority of DA is degraded along the “oxidative” pathway, where DOPAL is oxidized to 3,4-dihydroxyphenylacetic acid (DOPAC) by ALDH. A small portion of DOPAL is reduced by aldehyde/aldose reductase (AR) to form 3,4-dihydroxyethanol (DOPET) along a “reductive” pathway.
